An enzyme

Reaction
- ATP + amicoumacin A = ADP + amicoumacin A 2-phosphate

Reactions in KEGG
- ATP + Amicoumacin A <=> ADP + Amicoumacin A 2-phosphate (R12530)

Substrates
- ATP; amicoumacin A

Products
- ADP; amicoumacin A 2-phosphate

This enzyme is amicoumacin kinase.
EC 2.7.1.230
Class: Transferases > Transferring phosphorus-containing groups > Phosphotransferases with an alcohol group as acceptor
Systematic name: ATP:amicoumacin A 2-phosphotransferase
Also called: amiN (gene name); yerI (gene name)

Comment
- The enzyme, found in some bacterial species, inactivates the antibiotic amicoumacin A by phosphorylating it, conferring resistance on the bacteria.

Orthologs
- amicoumacin kinase (amiN, K23983)

History
- EC 2.7.1.230 created 2019

References
- Terekhov SS et al. Ultrahigh-throughput functional profiling of microbiota communities. Proc Natl Acad Sci U S A 115:9551-9556 (2018) PMID:30181282
